Organism: Heliobacterium mobile (Heliobacillus mobilis)

Member: Magnesium-chelatase 67 kDa subunit, gene bchD, UniProt Q9ZGE6, EC 6.6.1.1
  protoporphyrin IX + Mg(2+) + ATP + H2O = Mg-protoporphyrin IX + ADP + phosphate + 3 H(+) [RHEA:13961]
  Function: Involved in bacteriochlorophyll biosynthesis; introduces a magnesium ion into protoporphyrin IX to yield Mg-protoporphyrin IX.

Pathway: bacteriochlorophyll biosynthesis (porphyrin-containing compound metabolism) in Heliobacterium mobile (Heliobacillus mobilis).
